# Sarcoplasmic/endoplasmic reticulum calcium ATPase 2  (Sarcoplasmic/endoplasmic reticulum calcium ATPase 2, ATP2A2, UniProt P16615)

Organism: Homo sapiens
EC: 3.6.3.8

## Transport
Adenosine triphosphate [Cardiomyocyte, Cytosol] + Water [Cardiomyocyte, Cytosol] + Calcium [Cardiomyocyte, Cytosol] => Adenosine diphosphate [Cardiomyocyte, Cytosol] + Phosphate [Cardiomyocyte, Cytosol] + Calcium [Cardiomyocyte, sarcoplasmic reticulum]; enzyme in Cardiomyocyte, sarcoplasmic reticulum

## Function
This magnesium-dependent enzyme catalyzes the hydrolysis of ATP coupled with the translocation of calcium from the cytosol to the sarcoplasmic reticulum lumen. Isoform 2 is involved in the regulation of the contraction/relaxation cycle.